Organism: Pectobacterium carotovorum subsp. carotovorum (strain PC1)

Sub-pathway: L-leucine from 3-methyl-2-oxobutanoate
Step 1 of 4: 2-isopropylmalate synthase, gene leuA (PC1_3607), UniProt C6DEV8, EC 2.3.3.13
  3-methyl-2-oxobutanoate + acetyl-CoA + H2O = (2S)-2-isopropylmalate + CoA + H(+) [RHEA:21524]
  Cofactors: Mn(2+)
  Location: Cytoplasm
  Function: Catalyzes the condensation of the acetyl group of acetyl-CoA with 3-methyl-2-oxobutanoate (2-ketoisovalerate) to form 3-carboxy-3-hydroxy-4-methylpentanoate (2-isopropylmalate).
  Evidence for the pathway: by sequence model
Step 2 of 4: 3-isopropylmalate dehydratase large subunit, gene leuC (PC1_3609), UniProt C6DEW0, EC 4.2.1.33
  (2R,3S)-3-isopropylmalate = (2S)-2-isopropylmalate [RHEA:32287]
  Cofactors: [4Fe-4S] cluster
  Evidence for the pathway: by sequence model
Step 2 of 4: 3-isopropylmalate dehydratase small subunit, gene leuD (PC1_3610), UniProt C6DEW1, EC 4.2.1.33
  (2R,3S)-3-isopropylmalate = (2S)-2-isopropylmalate [RHEA:32287]
  Evidence for the pathway: by sequence model

Pathway: L-leucine biosynthesis (amino-acid biosynthesis) in Pectobacterium carotovorum subsp. carotovorum (strain PC1).
